Reaction: S-adenosyl-L-methionine:malonyl-[acyl-carrier protein] O-methyltransferase
KEGG reaction R09543

Equation
S-Adenosyl-L-methionine + Malonyl-[acyl-carrier protein] <=> S-Adenosyl-L-homocysteine + Malonyl-[acp] methyl ester

Compounds
  S-Adenosyl-L-methionine (C00019, C15H22N6O5S)
  S-Adenosyl-L-homocysteine (C00021, C14H20N6O5S)
  Malonyl-[acyl-carrier protein] (C01209, C3H3O3SR)
  Malonyl-[acp] methyl ester (C19673, C4H5O3SR)

Substrate-product pairs
  S-Adenosyl-L-methionine / S-Adenosyl-L-homocysteine (RC00003)
  Malonyl-[acyl-carrier protein] / Malonyl-[acp] methyl ester (RC00460)

Pathways
  Biotin metabolism (map00780)
  Metabolic pathways (map01100)
  Biosynthesis of cofactors (map01240)

Modules
  Pimeloyl-ACP biosynthesis, BioC-BioH pathway, malonyl-ACP => pimeloyl-ACP (M00572)

Enzymes
  malonyl-[acyl-carrier protein] O-methyltransferase (EC 2.1.1.197)

Orthologs
  malonyl-CoA O-methyltransferase (bioC, K02169): E. coli bioC

Comment
  Malonyl-[acp] is a far better acceptor of methyl groups from S-adenosyl-L-methionine than was malonyl-CoA.

Cross-references
  RHEA: 17108

References
  Lin S and Cronan JE. The BioC O-methyltransferase catalyzes methyl esterification of malonyl-acyl carrier protein, an essential step in biotin synthesis. J Biol Chem 287:37010-20 (2012) PMID:22965231
